tetrahydromethanopterin biosynthesis

Organisms with evidence: Methanobacterium thermoautotrophicum Marburg, Methanocaldococcus jannaschii, Methanosarcina mazei, Methanosarcina thermophila, Methanothermobacter thermautotrophicus, Methanothermobacter thermautotrophicus Delta H, Methanothermobacter thermautotrophicus Winter, Methylobacterium extorquens
Source: MetaCyc
The source copy stores no step order; order and directions below are inferred from shared metabolites.

Identifier: PWY-6148
Synonyms: H4MPT biosynthesis
Pathway class: Single Carbon Carrier Biosynthesis
Expected taxonomic range: Methylobacteriaceae; Methanomicrobia; Methanobacteria; Methanococci
References: PMID 25002541, 10970772, 19746965, 2624671, 1910453, 1915350, 9698382, 6319137, 21634403, 8501071, 8639495, 9565696

Summary:
Methanopterin is one of several modified folates that have been identified in Archaea [PMID 6319137, 2624671, 1910453, 1915350, 8501071] (see also sarcinapterin). While common in all methanogenic archaea, some C1-oxidizing members of the domain Bacteria also contain an tetrahydromethanopterin-related carrier, which they use in energy metabolism (see formaldehyde oxidation V (H4MPT pathway)).

Serving a similar role to the one that folates serve in bacteria and eukaryotes, methanopterin carries C1 (single carbon) fragments between formyl and methyl oxidation levels in methanogens and several other Archaea (see methanogenesis from H2 and CO2). Despite the similarities, there are clear differences between tetrahydropteroyl mono-L-glutamate and tetrahydromethanopterin. In the reductive direction, ATP is consumed in the entry of carbon from CO2 into the tetrahydropteroyl mono-L-glutamate pathway, but not in entry into the tetrahydromethanopterin pathway.

In the oxidative direction, methyl groups are much more readily oxidized on tetrahydromethanopterin than on tetrahydropteroyl mono-L-glutamate. Moreover, the redox reactions on tetrahydromethanopterin are coupled to more negative reductants than the pyridine nucleotides which are used in the tetrahydropteroyl mono-L-glutamate pathway [PMID 10970772].

The biosynthetic pathway for the synthesis of methanopterin was initially illucidated by the use of labeled isotopes studies and azo dye derivatives [PMID 8639495] and has been refined incremently ever since [PMID 9698382, 19746965, 21634403, 25002541]. The identification of the enzymes that catalyze the pathway's reactions has proved very difficult, and while all of the enzymes from the early part of the pathway have been identified, most of the enzymes in the later part of the pathway are still unknown.

The methyl groups at C-7 and C-9 of the pterin ring of methanopterin distinguish it from all other pterin-containing natural products. The methyltransferase that methylates these positions has been one of the enigmatic enzymes of the pathway. The enzyme from Methanocaldococcus jannaschii has been identified, and it has been suggested that in this organism methylation occurs early in the pathway, most likely at the level of 6-hydroxymethyl-7,8-dihydropterin [PMID 25002541]. Thus, all compounds in the pathway shown here are dimethylated starting with that intermediate. However, methylation may occur at different steps of the pathway in different organisms. It has been shown that methylation can occur at 7,8-H2pterin-6-ylmethyl-l-(4-aminophenyl)-1-deoxy-D-ribitol 5'-phosphate in Methanothermobacter thermautotrophicus Delta H and Methanobacterium thermoautotrophicum Marburg [PMID 9565696].

Reactions in order:
1. chorismate => 4-hydroxybenzoate + pyruvate (EC 4.1.3.40; CHORPYRLY-RXN)
   enzyme: chorismate lyase [Methanocaldococcus jannaschii], encoded by MJ0807
   enzyme: chorismate lyase, gene not recorded
   enzyme: chorismate lyase [Escherichia coli], encoded by ubiC (b4039); inhibited by 3-(carboxymethylaminomethyl)-4-hydroxybenzoate (competitive), 4-hydroxybenzaldehyde (competitive), vanillate (competitive), 4-hydroxybenzoate (competitive); located in cytosol
   enzyme: chorismate lyase [Marinomonas mediterranea MMB-1], encoded by bmp6 (F2K0Z1)
   enzyme: chorismate lyase [Hormoscilla spongeliae SP12], encoded by bmp6 (A0A1S6M1P0)
   enzyme: chorismate lyase [Synechocystis sp. PCC 6803], encoded by sll1797 (P73322)
   enzyme: chorismate lyase [Mycobacterium bovis], encoded by Mb2973c (BQ2027_MB2973C)
   enzyme: chorismate lyase [Pseudoalteromonas luteoviolacea 2ta16], encoded by bmp6 (V4HSG8)
   enzyme: chorismate lyase [Mycobacterium tuberculosis], encoded by Rv2949c
2. 4-hydroxybenzoate + 5-phospho-α-D-ribose 1-diphosphate + H+ => 4-(β-D-ribofuranosyl)hydroxybenzene 5'-phosphate + CO2 + diphosphate (EC 2.4.2.54; RXN-8124)
   enzyme: 4-(β-D-ribofuranosyl)hydroxybenzene 5'-phosphate synthase [Methanocaldococcus jannaschii], encoded by MJ1427
3. 4-(β-D-ribofuranosyl)hydroxybenzene 5'-phosphate + L-aspartate + ATP => 4-(β-D-ribofuranosyl)-N-succinylaminobenzene 5'-phosphate + ADP + phosphate + 2 H+ (EC 6.3.1.-; RXN-15741)
   enzyme: 4-(β-D-ribofuranosyl)hydroxybenzene 5'-phosphate--L-aspartate ligase [Methanocaldococcus jannaschii], encoded by MJ776 (MJ0776)
4. 4-(β-D-ribofuranosyl)-N-succinylaminobenzene 5'-phosphate => 4-(β-D-ribofuranosyl)aminobenzene-5'-phosphate + fumarate (EC 4.3.2.-; RXN-15742)
   enzyme: 4-(β-D-ribofuranosyl)-N-succinylaminobenzene 5'-phosphate lyase [Methanocaldococcus jannaschii], encoded by MJ0929
5. D-erythro-7,8-dihydroneopterin => glycolaldehyde + 6-(hydroxymethyl)-7,8-dihydropterin (EC 4.1.2.25; H2NEOPTERINALDOL-RXN)
   enzyme: dihydroneopterin aldolase [Methanocaldococcus jannaschii], encoded by mptD (MJ0408); cofactors: Mg2+
   enzyme: dihydroneopterin aldolase, gene not recorded
   enzyme: 7,8-dihydroneopterin aldolase, gene not recorded
   enzyme: dihydroneopterin aldolase [Escherichia coli], encoded by folB (b3058); located in cytosol
   enzyme: dihydroneopterin aldolase [Chlamydia trachomatis], encoded by folB (CT_614)
   enzyme: dihydroneopterin aldolase [Solanum lycopersicum], encoded by AY422466; located in cytosol
   enzyme: dihydroneopterin aldolase [Arabidopsis thaliana], encoded by FOLB1; located in cytosol
6. 2 S-adenosyl-L-methionine + 2 5,10-methylene-tetrahydromethanopterin + 6-(hydroxymethyl)-7,8-dihydropterin + 2 [4Fe-4S]+1 iron-sulfur cluster + a reduced unknown electron carrier => 2-amino-6-[1-hydroxyethyl]-7-methyl-7,8-dihydropterin + 2 5'-deoxyadenosine + 2 L-methionine + 2 7,8-dihydromethanopterin + 2 [4Fe-4S]+2 iron-sulfur cluster + an oxidized unknown electron carrier (EC 2.1.1.-; RXN-15732)
   enzyme: 6-hydroxymethyl-7,8-dihydropterin 7,9-dimethyltransferase [Methanocaldococcus jannaschii], encoded by MJ0619; cofactors: a [4Fe-4S] iron-sulfur cluster
7. 2-amino-6-[1-hydroxyethyl]-7-methyl-7,8-dihydropterin + ATP => [1-(2-amino-7-methyl-4-oxo-7,8-dihydro-3H-pteridin-6-yl)]ethyl diphosphate + AMP + H+ (EC 2.7.6.3; RXN-15733)
   enzyme: 6-hydroxymethyl-7,8-dihydropterin pyrophosphokinase [Methanocaldococcus jannaschii], encoded by mptE (MJ1634); cofactors: Mg2+
8. 4-(β-D-ribofuranosyl)aminobenzene-5'-phosphate + [1-(2-amino-7-methyl-4-oxo-7,8-dihydro-3H-pteridin-6-yl)]ethyl diphosphate => [1-(2-amino-7-methyl-4-oxo-7,8-dihydro-3H-pteridin-6-yl)]ethyl-4-(β-D-ribofuranosyl)aminobenzene 5'-phosphate + diphosphate (EC 2.5.1.105; RXN-15734)
   enzyme: dihydropteroate synthase [Methanocaldococcus jannaschii], encoded by mptH (MJ0301)
   follows step 4
9. [1-(2-amino-7-methyl-4-oxo-7,8-dihydro-3H-pteridin-6-yl)]ethyl-4-(β-D-ribofuranosyl)aminobenzene 5'-phosphate + a reduced unknown electron carrier => [1-(2-amino-7-methyl-4-oxo-7,8-dihydro-3H-pteridin-6-yl)]ethyl-(4-aminophenyl)-1-deoxy-D-ribitol 5'-phosphate + an oxidized unknown electron carrier (RXN-10010)
   no enzyme is linked to this step in the database
10. [1-(2-amino-7-methyl-4-oxo-7,8-dihydro-3H-pteridin-6-yl)]ethyl-(4-aminophenyl)-1-deoxy-D-ribitol 5'-phosphate + H2O => [1-(2-amino-7-methyl-4-oxo-7,8-dihydro-3H-pteridin-6-yl)]ethyl-(4-aminophenyl)-1-deoxy-D-ribitol + phosphate (EC 3.1.3.-; RXN-10011)
   no enzyme is linked to this step in the database
11. [1-(2-amino-7-methyl-4-oxo-7,8-dihydro-3H-pteridin-6-yl)]ethyl-(4-aminophenyl)-1-deoxy-D-ribitol + 5-phospho-α-D-ribose 1-diphosphate => [1-(2-amino-7-methyl-4-oxo-7,8-dihydro-3H-pteridin-6-yl)]ethyl-(4-aminophenyl)-1-deoxy-5-[1-α -D- ribofuranosyl 5-phosphate]-D-ribitol + diphosphate (EC 2.4.2.-; RXN-10012)
   no enzyme is linked to this step in the database
12. [1-(2-amino-7-methyl-4-oxo-7,8-dihydro-3H-pteridin-6-yl)]ethyl-(4-aminophenyl)-1-deoxy-5-[1-α -D- ribofuranosyl 5-phosphate]-D-ribitol + ATP => [1-(2-amino-7-methyl-4-oxo-7,8-dihydro-3H-pteridin-6-yl)]ethyl-(4-aminophenyl)-1-deoxy-5-[1-α -D- ribofuranosyl triphosphate]-D-ribitol + AMP (RXN-10013)
   no enzyme is linked to this step in the database
13. [1-(2-amino-7-methyl-4-oxo-7,8-dihydro-3H-pteridin-6-yl)]ethyl-(4-aminophenyl)-1-deoxy-5-[1-α -D- ribofuranosyl triphosphate]-D-ribitol + (S)-2-hydroxyglutarate => 7,8-dihydromethanopterin + diphosphate (RXN-10014)
   no enzyme is linked to this step in the database
14. 7,8-dihydromethanopterin + a reduced unknown electron carrier => tetrahydromethanopterin + an oxidized unknown electron carrier (EC 1.5.99.15; RXN-15555)
   enzyme: dihydromethanopterin reductase (acceptor) [Methanosarcina mazei], encoded by dmrX (MM_1854); cofactors: a [FeS] iron-sulfur cluster, FMN
   follows step 6

Genes (17): MJ0807, ubiC, bmp6, sll1797, Mb2973c, Rv2949c, MJ1427, MJ776, MJ0929, mptD, folB, AY422466, FOLB1, MJ0619, mptE, mptH, dmrX
